Activation mechanism of Orai1 and STIM1
Orai1-NFAT Signalling Pathway Triggered by T Cell Receptor Stimulation. Sonal Srikanth, et al. Mol Cells. 2013 Mar 31;35(3):182-194. PMC3887911, F2

Activation mechanism of Orai1 and STIM1. Schematic showing current understanding of CRAC channel activation. Under resting conditions, Orai1 and STIM1 are distributed at the PM and the ER membrane. The subunit stoichiometry of Orai1 under resting and stimulated conditions is currently unclear. For convenience, a tetrameric assembly of Orai1 is depicted here. Upon store depletion triggered by T cell receptor stimulation and InsP3 production via PLCγ1, STIM1 oligomerizes by sensing ER Ca2+ depletion with its ER-luminal EF-hand domain, clusters and translocates to the ER-PM junctions. By physical interaction with the cytoplasmic, N and C terminus of Orai1 through the CAD/SOAR domain (coiled coil domains 2 and 3), clustered STIM1 recruits and activates Orai1 in the ER-PM junctions. STIM1 contains an ER-luminal region comprising the EF-hand and SAM domains, a single transmembrane segment, and a cytoplasmic region. The cytoplasmic region has three coiled-coil domains (CC1, 2, and 3), serine/proline-rich domain (S/P) containing the residues involved in posttranslational modifications (see below), and a polybasic region (poly-K) at the C terminus that interacts with phosphoinositides after store depletion. The exact role of the poly-K tail of STIM1 in resting conditions is not known, but it may interact with phosphoinositides on the ER membrane to maintain its inactive, folded structure.

Text mining of the figure suggests these Homo sapiens genes: ORAI1, LAT, ZAP70, VAV1, RAC1, CDC42, STIM1
